# RIMBP2
Type: protein
Organism: Homo sapiens
Identifier: O15034
Protein name: RIMS-binding protein 2

Targets:
- RIMBP2 down-regulates the activity of RIMS1 by binding. PMID 11988172
- RIMBP2 down-regulates the activity of RIMS2 by binding. PMID 11988172
- RIMBP2 down-regulates the activity of RIMS3 by binding. PMID 11988172